Targeting HIF activation pathway for cancer therapy
A Novel Ca2+/Calmodulin Antagonist HBC Inhibits Angiogenesis and Down-regulates Hypoxia-inducible Factor. Hye Jin Jung, et al. J Biol Chem. 2010 Aug 13;285(33):25867-25874. PMC2919149, F7

Targeting HIF activation pathway for cancer therapy. HBC functions as an anti-angiogenic agent by inhibiting HIF synthesis at the translational level during hypoxia. The compound can be also applied to combination therapy with anti-cancer agents targeting HIF by different mode of action.

Candidate Homo sapiens genes, from OCR of the figure and alias matching: UQCRB, CA1, VHL, MTOR
